Pathway figure: Simplified representation of the D-mannose/L-galactose L-ascorbic acid biosynthetic pathway in higher plants
Paper: A mutation in GDP-mannose pyrophosphorylase causes conditional hypersensitivity to ammonium, resulting in Arabidopsis root growth inhibition, altered ammonium metabolism, and hormone homeostasis. Carina Barth, et al. J Exp Bot. 2010 Jan;61(2):379-394. PMC2803207, F1

Caption: Simplified representation of the D-mannose/L-galactose L-ascorbic acid biosynthetic pathway in higher plants. Enzymes are (1) phosphoglucose isomerase, (2) phosphomannose isomerase (3), phosphomannose mutase (PMM), (4) GDP-mannose pyrophosphorylase (VTC1), (5) GDP-mannose-3′,5′-epimerase, (6) GDP-L-galactose phosphorylase (VTC2/VTC5), (7) L-galactose-1-phosphate phosphatase (VTC4), (8) L-galactose dehydrogenase, (9) L-galactono-1,4-lactone dehydrogenase. (Adapted from .)
